ADGRE3 (Homo sapiens): relations recorded in Comparative Toxicogenomics Database
This database curates links between chemicals and genes. Its gene-to-gene pairs are inferred by rule, often only because both genes are linked to the same chemical, so the cited papers may not show a direct effect.

ADGRE3 is affected by CGP 52608 [PMID 28238834]; Zinc deficiency [PMID 18593933]; all-trans-retinoic acid [PMID 33167477]; benzo[a]pyrene [PMID 22316170, 27901495]; cadmium atom [PMID 24376830]; calcitriol [PMID 16002434]; nickel atom [PMID 23195993]; paracetamol [PMID 26690555]; sodium arsenite [PMID 28589171].
ADGRE3 is in a complex with RORA.